glycerol dehydratase
Rhea reaction RHEA:19765

Enzyme classification: EC 4.2.1.30, glycerol dehydratase
Equation: glycerol = 3-hydroxypropanal + H2O
Left side:
- glycerol: CHEBI:17754; formula C3H8O3, charge 0; SMILES OCC(O)CO
Right side:
- 3-hydroxypropanal: CHEBI:17871; formula C3H6O2, charge 0; SMILES O=CCCO
- H2O [water]: CHEBI:15377; formula H2O, charge 0; SMILES O
Reaction SMILES (left to right): OCC(O)CO>>[H]C(=O)CCO.[H]O[H]
Status: approved, chemically balanced.
Gene Ontology function: GO:0046405 glycerol dehydratase activity
Cross-references: MetaCyc GLYCEROL-DEHYDRATASE-RXN; KEGG R01047

Enzymes curated in Swiss-Prot (1 proteins, 1 organisms):
- Citrobacter freundii: dhaB, Glycerol dehydratase large subunit (P45514)

Literature: PMID:7035429, PMID:22042303, PMID:15096031
